MAP3K7+TAB2+TRAF6
Organism: Homo sapiens
Identifier: complex of O43318_Q9NYJ8_Q9Y4K3

Regulation collected from pathway and interaction resources:
Signalling regulators without a cited paper, each activates MAP3K7+TAB2+TRAF6: IRAK1+IRAK4 [KEGG-MEDICUS]
Signalling regulators without a cited paper, each inhibits MAP3K7+TAB2+TRAF6: PTPN11+PTPN6, TNFAIP3 [KEGG-MEDICUS]

Intercellular roles and location: intracellular